L-arabinan degradation in Pyricularia oryzae (strain 70-15 / ATCC MYA-4617 / FGSC 8958) (Rice blast fungus) (Magnaporthe oryzae)

Class: Glycan metabolism

Member: Alpha-L-arabinofuranosidase B, gene abfB, UniProt G4MMH2, EC 3.2.1.55
  Hydrolysis of terminal non-reducing alpha-L-arabinofuranoside residues in alpha-L-arabinosides. PMID:27764242
  Location: Secreted
  Function: Secreted arabinofuranosidase that causes degradation of rice cell wall components during infection. Required for virulence.
  Evidence for the pathway: curator inference (PMID:27764242)
